One subsystem of iND750, a genome-scale metabolic model of Saccharomyces cerevisiae S288C: 7 reactions and 16 genes.

1. Dolichol kinase, EC 2.7.1.108
   CTP + Dolichol => CDP + Dolichol phosphate + H+  (cytosol)
   Genes: SEC59 [YMR013C]

2. Dolichyl phosphate D mannosyltransferase
   Dolichol phosphate [cytosol] + GDP-D-mannose [cytosol] => Dolichyl phosphate D mannose [endoplasmic reticulum] + GDP [cytosol]
   Genes: DPM1 [YPR183W]

3. Dolichyl phosphate mannose  protein mannosyltransferase  endoplasmic reticular
   Dolichyl phosphate D mannose => Dolichol phosphate + H+ + Mannan  (endoplasmic reticulum)
   Genes: PMT5 [YDL093W] or (PMT2 [YAL023C] and PMT1 [YDL095W]) or PMT4 [YJR143C] or PMT3 [YOR321W] or PMT6 [YGR199W]

4. Glycolipid 1 3 alpha D mannosyltransferase  Golgi apparatus, EC 2.4.1.132
   GDP-D-mannose + Beta D Mannosyldiacetylchitobiosyldiphosphodolichol => GDP + H+ + Alpha D mannosyl beta D mannosyl diacylchitobiosyldiphosphodolichol  (golgi apparatus)

5. Glycolipid 1 6 alpha D mannosyltransferase  Golgi apparatus
   GDP-D-mannose + Alpha D mannosyl beta D mannosyl diacylchitobiosyldiphosphodolichol => GDP + H+ + alpha D mannosyl 2 beta D mannosyl diacetylchitobiosyldiphosphodolichol  (golgi apparatus)

6. Glycolipid 1 2 alpha D mannosyltransferase  Golgi apparatus, EC 2.4.1.131
   GDP-D-mannose + alpha D mannosyl 2 beta D mannosyl diacetylchitobiosyldiphosphodolichol => GDP + H+ + alpha D mannosyl 3 beta D mannosyl diacetylchitodiphosphodolichol  (golgi apparatus)
   Genes: KTR5 [YNL029C] or KTR2 [YKR061W] or KTR6 [YPL053C] or KTR1 [YOR099W] or YUR1 [YJL139C] or KRE2 [YDR483W] or KTR3 [YBR205W] or KTR4 [YBR199W]

7. Glycolipid 1 2 alpha D mannosyltransferase  Golgi apparatus, EC 2.4.1.131
   GDP-D-mannose + alpha D mannosyl 3 beta D mannosyl diacetylchitodiphosphodolichol => GDP + H+ + alpha D Mannosyl 4 beta D mannosyl diacetylchitobiosyldiphosphodolichol  (golgi apparatus)
   Genes: KTR5 [YNL029C] or KTR2 [YKR061W] or KTR6 [YPL053C] or KTR1 [YOR099W] or YUR1 [YJL139C] or KRE2 [YDR483W] or KTR3 [YBR205W] or KTR4 [YBR199W]

Subsystem: Glycoprotein Metabolism